The pathway of isoprene metabolism
Regulation of plasmid-encoded isoprene metabolism in Rhodococcus, a representative of an important link in the global isoprene cycle. Andrew T Crombie, et al. Environ Microbiol. 2015 Sep;17(9):3314-3329. PMC4676930, F1

The pathway of isoprene metabolism. Re-drawn from van Hylckama Vlieg and colleagues ().
